TIMM17A
Organism: Homo sapiens
Identifier: Q99595
Protein name: Mitochondrial import inner membrane translocase subunit Tim17-A

Regulation collected from pathway and interaction resources:
1. ESR1 (Estrogen receptor) induces transcription of TIMM17A [ExTRI, HTRIdb; PMID 8982077, 18414489]
2. ETS1 (Protein C-ets-1) induces transcription of TIMM17A [ExTRI, NTNU.Curated, PAZAR, DoRothEA confidence D; PMID 1741383]
3. Binding partners, no direction known: HAP1 [HPRD, SPIKE; PMID 16169070, 16713569]; TIMM23 [HINT, HPRD; PMID 10339406, 8893850]; TIMM44 [HPRD, SPIKE; PMID 10393182, 16189514]

Intercellular roles and location: intracellular, transmembrane